Text mining of the figure suggests these Homo sapiens genes: STAT3, SOCS3, FOXO1

Caption: Model of the putative role of central insulin resistance in attenuating leptin modulation of rHypoE-19 hypothalamic neurons. Chronic insulin stimulation attenuates activity of the PI3K pathway by hindering phosphorylation of Akt that may be required leptin-mediated transcriptional regulation of neurons. In addition, chronic stimulation of the insulin receptor may lead to an increase in SOCS3 protein levels, which are known to hinder both leptin and insulin signal transduction by dephosphorylation of the insulin receptor, JAK, STAT, and IRS proteins. This may, in part, account for the observed decrease in leptin-induced phosphorylation of Akt and STAT3 after induction of insulin resistance.
Paper: Cellular Insulin Resistance Disrupts Leptin-Mediated Control of Neuronal Signaling and Transcription. Anaies Nazarians-Armavil, et al. Mol Endocrinol.  June 1, 2013;27(6):990-1003. PMC5415275, F9
Pathway figure: The putative role of central insulin resistance in attenuating leptin modulation of rHypoE-19 hypothalamic neurons
